Genome-scale metabolic model of Staphylococcus epidermidis ATCC 12228 (BioModels MODEL2012220002): sep00270
Organism: Staphylococcus epidermidis ATCC 12228
22 reactions and 21 genes.

- L-Aspartate + ATP → 4-Phospho-L-aspartate + ADP in the cytosol. Aspartate kinase (EC 2.7.2.4), encoded by NP_764563.1 or NP_764628.1. Rhea 23776, 23777; KEGG R00480; MetaNetX MNXR96085, MNXR861.
- L-Aspartate 4-semialdehyde + Nicotinamide adenine dinucleotide phosphate + Phosphate ⇌ 4-Phospho-L-aspartate + H+ + Nicotinamide adenine dinucleotide phosphate - reduced in the cytosol. Aspartate-semialdehyde dehydrogenase (EC 1.2.1.11), encoded by NP_764629.1. Rhea 24284, 24285; KEGG R02291; MetaNetX MNXR96039, MNXR832.
- O-Acetyl-L-serine + Hydrogen sulfide → Acetate + L-Cysteine in the cytosol. Cysteine synthase (EC 2.5.1.47, 2.5.1.65), encoded by NP_765825.1 or NP_765879.1. Rhea 14829, 14830; KEGG R00897; MetaNetX MNXR97007, MNXR30965.
- L-Cysteine + O-Succinyl-L-homoserine → L-Cystathionine + H+ + Succinate in the cytosol. O-succinylhomoserine lyase (L-cysteine) (EC 2.5.1.48), encoded by NP_765934.1. Rhea 20397, 20398; KEGG R03260; MetaNetX MNXR104380, MNXR4843.
- L-Cystathionine + H2O → L-Homocysteine + Ammonium + Pyruvate in the cytosol. Cystathionine b-lyase (EC 4.4.1.8), encoded by NP_765935.1. Rhea 13965, 13966; KEGG R01286; MetaNetX MNXR96469, MNXR81870.
- S-Adenosyl-L-methionine + L-Homocysteine → S-Adenosyl-L-homocysteine + H+ + L-Methionine in the cytosol. Homocysteine S-methyltransferase (EC 2.1.1.-, 2.1.1.10), encoded by NP_765936.1. Rhea 21820, 21821; KEGG R00650; MetaNetX MNXR100577, MNXR69219.
- S-Adenosyl-L-homocysteine + H2O → Adenine + S-Ribosyl-L-homocysteine in the cytosol. S-adenosylhomocysteine nucleosidase (EC 3.2.2.9), encoded by NP_764840.1. Rhea 17805, 17806; KEGG R00194; MetaNetX MNXR95625, MNXR579.
- S-Ribosyl-L-homocysteine → 4,5-dihydroxy-2,3-pentanedione + L-Homocysteine in the cytosol. S-ribosylhomocysteine cleavage enzyme (EC 4.4.1.21), encoded by NP_765287.1. Rhea 17753, 17754; KEGG R01291; MetaNetX MNXR104026, MNXR69859.
- 5-Methyltetrahydrofolate + L-Homocysteine → L-Methionine + 5,6,7,8-Tetrahydrofolate in the cytosol. Methionine synthase (EC 2.1.1.13), encoded by NP_765936.1 and NP_765937.1. Rhea 11172, 11173; KEGG R00946; MetaNetX MNXR101481, MNXR69434.
- ATP + H2O + L-Methionine → S-Adenosyl-L-methionine + Phosphate + Diphosphate in the cytosol. Methionine adenosyltransferase (EC 2.5.1.6), encoded by NP_765013.1. Rhea 21080, 21081; KEGG R00177; MetaNetX MNXR101407, MNXR3487.
- 5 Methyltetrahydropteroyltri L glutamate C25H36N8O12 + L-Homocysteine ⇌ Tetrahydropteroyltri L glutamate C24H34N8O12 + L-Methionine in the cytosol. 5 methyltetrahydropteroyltriglutamate homocysteine S methyltransferase (EC 2.1.1.14), encoded by NP_765937.1. Rhea 21198, 21197; KEGG R04405; MetaNetX MNXR101555.
- L-Lactate + Nicotinamide adenine dinucleotide ⇌ H+ + Nicotinamide adenine dinucleotide - reduced + Pyruvate in the cytosol. L-lactate dehydrogenase (EC 1.1.1.27), encoded by NP_765700.1. Rhea 23444, 23445; KEGG R00703; MetaNetX MNXR101040, MNXR3215.
- L-Homoserine + Nicotinamide adenine dinucleotide phosphate ⇌ L-Aspartate 4-semialdehyde + H+ + Nicotinamide adenine dinucleotide phosphate - reduced in the cytosol. Homoserine dehydrogenase (NADPH) (EC 1.1.1.3), encoded by NP_764564.1. Rhea 15761, 15762; KEGG R01775; MetaNetX MNXR100734, MNXR3045.
- Acetyl-CoA + L-Homoserine ⇌ Coenzyme A + O Acetyl L homoserine in the cytosol. Homoserine O trans acetylase (EC 2.3.1.31), encoded by NP_763566.1. Rhea 13701, 13702; KEGG R01776; MetaNetX MNXR100736, MNXR3046.
- 3-Phospho-D-glycerate + Nicotinamide adenine dinucleotide → 3-Phosphohydroxypyruvate + H+ + Nicotinamide adenine dinucleotide - reduced in the cytosol. Phosphoglycerate dehydrogenase (EC 1.1.1.95), encoded by NP_764956.1 or NP_765101.1. Rhea 12641, 12642; KEGG R01513; MetaNetX MNXR102527, MNXR4184.
- L-Serine → Ammonium + Pyruvate in the cytosol. L-serine deaminase (EC 4.3.1.15, 4.3.1.17, 4.3.1.19), encoded by NP_765635.1 and NP_765636.1. Rhea 19169, 19170; KEGG R00220, R00223; MetaNetX MNXR104339, MNXR84190.
- H2O + O-Succinyl-L-homoserine → 2-Oxobutanoate + H+ + Ammonium + Succinate in the cytosol. O succinylhomoserine lyase  elimination   reversible (EC 2.5.1.48, 4.2.99.9, 4.3.1.-), encoded by NP_765878.1. KEGG R00999; MetaNetX MNXR104384, MNXR84197.
- H+ + 5,10-Methylenetetrahydrofolate + Nicotinamide adenine dinucleotide - reduced → 5-Methyltetrahydrofolate + Nicotinamide adenine dinucleotide in the cytosol. 5,10-methylenetetrahydrofolate reductase (NADH) (EC 1.5.1.20), encoded by NP_765936.1. Rhea 19821, 19824; KEGG R07168; MetaNetX MNXR101751.
- H+ + 5,10-Methylenetetrahydrofolate + Nicotinamide adenine dinucleotide phosphate - reduced → 5-Methyltetrahydrofolate + Nicotinamide adenine dinucleotide phosphate in the cytosol. 5 10 methylenetetrahydrofolatereductase  NADPH (EC 1.5.1.20), encoded by NP_765936.1. Rhea 19817, 19818; KEGG R01224; MetaNetX MNXR101752.
- 2-Oxoglutarate + L-Isoleucine ⇌ (S)-3-Methyl-2-oxopentanoate + L-Glutamate in the cytosol. Isoleucine transaminase (EC 2.6.1.42), encoded by NP_763873.1. Rhea 24801, 24802; KEGG R02199; MetaNetX MNXR96228, MNXR31743.
- 2-Oxoglutarate + L-Leucine ⇌ 4-Methyl-2-oxopentanoate + L-Glutamate in the cytosol. Leucine transaminase (EC 2.6.1.42, 2.6.1.6, 2.6.1.67), encoded by NP_763873.1. Rhea 18321, 18322; KEGG R01090; MetaNetX MNXR96229, MNXR31792.
- 3-Methyl-2-oxobutanoate + L-Glutamate → 2-Oxoglutarate + L-Valine in the cytosol. Valine transaminase (EC 2.6.1.42, 2.6.1.6), encoded by NP_763873.1. Rhea 24813, 24814; KEGG R01214; MetaNetX MNXR96230, MNXR32586.